GMP biosynthesis in Dehalococcoides mccartyi (strain ATCC BAA-2266 / KCTC 15142 / 195) (Dehalococcoides ethenogenes (strain 195))

Class: Purine metabolism

Sub-pathway: GMP from XMP (L-Gln route)
Step 1 of 1: GMP synthase [glutamine-hydrolyzing], gene guaA (DET0836), UniProt Q3Z886, EC 6.3.5.2
  XMP + L-glutamine + ATP + H2O = GMP + L-glutamate + AMP + diphosphate + 2 H(+) [RHEA:11680]
  Function: Catalyzes the synthesis of GMP from XMP.
  Evidence for the pathway: by sequence model
